Regulon: DeoR regulon
Species: Shewanella sp ANA-3
Database: RegPrecise 3
Biological process: Nucleoside utilization
Regulator family: CRP
Regulator locus tag: Shewana3_2501
Regulog: DeoR - Shewanellaceae
Regulator type: Transcription factor
Regulation mode: activator
Size: 2 genes in 1 operons
Method: comparative genomics reconstruction; positions are relative to the first gene's start codon

Regulated operons:
Operon deoD-deoT
  Site: AGCGGACTTTAGTCCTAA at -73 (score 5.8)
  deoD (Shewana3_2503): Purine nucleoside phosphorylase (EC 2.4.2.1)
  deoT (Shewana3_2502): Predicted purine nucleoside transporter, MFS superfamily
